Organism: Mycobacterium bovis (strain BCG / Tokyo 172 / ATCC 35737 / TMC 1019)

Member: Phospho-N-acetylmuramoyl-pentapeptide-transferase, gene mraY (JTY_2167), UniProt C1AQ72, EC 2.7.8.13
  UDP-N-acetyl-alpha-D-muramoyl-L-alanyl-gamma-D-glutamyl-meso-2,6-diaminopimeloyl-D-alanyl-D-alanine + di-trans,octa-cis-undecaprenyl phosphate = di-trans,octa-cis-undecaprenyl diphospho-N-acetyl-alpha-D-muramoyl-L-alanyl-D-glutamyl-meso-2,6-diaminopimeloyl-D-alanyl-D-alanine + UMP [RHEA:28386]
  Cofactors: Mg(2+)
  Location: Cell membrane; Multi-pass membrane protein
  Function: Catalyzes the initial step of the lipid cycle reactions in the biosynthesis of the cell wall peptidoglycan: transfers peptidoglycan precursor phospho-MurNAc-pentapeptide from UDP-MurNAc-pentapeptide onto the lipid carrier undecaprenyl phosphate, yielding undecaprenyl-pyrophosphoryl-MurNAc-pentapeptide, known as lipid I.
  Evidence for the pathway: by sequence model
Member: UDP-N-acetylenolpyruvoylglucosamine reductase, gene murB (JTY_0493), UniProt C1AKG0, EC 1.3.1.98
  UDP-N-acetyl-alpha-D-muramate + NADP(+) = UDP-N-acetyl-3-O-(1-carboxyvinyl)-alpha-D-glucosamine + NADPH + H(+) [RHEA:12248]
  Cofactors: FAD
  Location: Cytoplasm
  Function: Cell wall formation.
  Evidence for the pathway: by sequence model
Member: UDP-N-acetylmuramate--L-alanine ligase, gene murC (JTY_2163), UniProt C1AQ68, EC 6.3.2.8
  UDP-N-acetyl-alpha-D-muramate + L-alanine + ATP = UDP-N-acetyl-alpha-D-muramoyl-L-alanine + ADP + phosphate + H(+) [RHEA:23372]
  Location: Cytoplasm
  Evidence for the pathway: by sequence model
Member: UDP-N-acetylmuramoylalanine--D-glutamate ligase, gene murD (JTY_2166), UniProt C1AQ71, EC 6.3.2.9
  UDP-N-acetyl-alpha-D-muramoyl-L-alanine + D-glutamate + ATP = UDP-N-acetyl-alpha-D-muramoyl-L-alanyl-D-glutamate + ADP + phosphate + H(+) [RHEA:16429]
  Location: Cytoplasm
  Evidence for the pathway: by sequence model
Member: UDP-N-acetylglucosamine--N-acetylmuramyl-(pentapeptide) pyrophosphoryl-undecaprenol N-acetylglucosamine transferase, gene murG (JTY_2164), UniProt C1AQ69, EC 2.4.1.227
  di-trans,octa-cis-undecaprenyl diphospho-N-acetyl-alpha-D-muramoyl-L-alanyl-D-glutamyl-meso-2,6-diaminopimeloyl-D-alanyl-D-alanine + UDP-N-acetyl-alpha-D-glucosamine = di-trans,octa-cis-undecaprenyl diphospho-[N-acetyl-alpha-D-glucosaminyl-(1->4)]-N-acetyl-alpha-D-muramoyl-L-alanyl-D-glutamyl-meso-2,6-diaminopimeloyl-D-alanyl-D-alanine + UDP + H(+) [RHEA:31227]
  Location: Cell membrane; Peripheral membrane protein; Cytoplasmic side
  Evidence for the pathway: by sequence model
Member: Glutamate racemase, gene murI (JTY_1374), UniProt C1AMY3, EC 5.1.1.3
  L-glutamate = D-glutamate [RHEA:12813]
  Function: Provides the (R)-glutamate required for cell wall biosynthesis.
  Evidence for the pathway: by sequence model

Pathway: peptidoglycan biosynthesis (cell wall biogenesis) in Mycobacterium bovis (strain BCG / Tokyo 172 / ATCC 35737 / TMC 1019).
